Target: ATRIP
Organism: Homo sapiens
Identifier: Q8WXE1
Protein name: ATR-interacting protein

Regulation collected from pathway and interaction resources:
1. ATR (Serine/threonine-protein kinase ATR) activates ATRIP [BioGRID, DIP, HINT, HPRD, HPRD-phos, IntAct, LMPID, PhosphoSite, SIGNOR, Wang, iPTMnet, phosphoELM; PMID 18344416, 20861269, 17686975, 19889979, 20616048, 11721054, 14724280, 15451423, 15758953, 23144622, 29271416, 33961781]
2. RPA1 (Replication protein A 70 kDa DNA-binding subunit) activates ATRIP [BioGRID, HINT, SPIKE, Wang; PMID 12791985, 16407120, 15743907, 18936170, 21859891, 22258451, 23723247, 24491171, 26854234, 37668474, 17339343]
3. CCNA2+CDK2 complex activates ATRIP [SPIKE; PMID 17638878, 20932174]
4. CDK2 (Cyclin-dependent kinase 2) activates ATRIP [PhosphoSite, REACH, SIGNOR, Wang, iPTMnet, phosphoELM; PMID 17638878, 20195506]
5. TOPBP1 (DNA topoisomerase 2-binding protein 1) activates ATRIP [SIGNOR, SPIKE, Wang; PMID 20068082, 18769153]
6. MLH1+PMS2 complex activates ATRIP [SPIKE; PMID 16713580]
7. NEK1 (Serine/threonine-protein kinase Nek1) activates ATRIP [SIGNOR; PMID 28426283]
8. RPA2 (Replication protein A 32 kDa subunit) activates ATRIP [SIGNOR, Wang; PMID 20068082]
9. XRCC5 (DNA repair protein Ku80) activates ATRIP [SPIKE; PMID 18285803]
10. Signalling regulators without a cited paper, each activates ATRIP: CCNA2 [Wang]
11. Signalling regulators without a cited paper, each inhibits ATRIP: YWHAZ [Wang]
12. AR (Androgen receptor) regulates transcription of ATRIP [HTRIdb; PMID 20610535]
13. HIF1A (Hypoxia-inducible factor 1-alpha) induces transcription of ATRIP [Pavlidis2021; PMID 23454212]
14. Phosphorylation at Ser68 by ATR [HPRD, KEA, PhosphoSite, SIGNOR, phosphoELM; PMID 15451423]
15. Phosphorylation at Ser72 by ATR [HPRD, KEA, PhosphoSite, SIGNOR, phosphoELM; PMID 15451423]
16. Phosphorylation at Ser224 by CDK2 [KEA, PhosphoSite, REACH, SIGNOR, phosphoELM; PMID 17638878, 20195506]
17. Phosphorylation at Ser239 by CDK2 [KEA, PhosphoSite, SIGNOR, phosphoELM; PMID 17638878]
18. Binding partners, no direction known: CINP [DIP, HINT, IntAct, Lit-BM-17; PMID 19889979, 25416956]; EPHB2 [KEGG]; MAPK1 [KEGG]; PGR [KEGG]; TIMELESS [BioGRID, Wang; PMID 15798197]; TMEM37 [KEGG]

Intercellular roles and location: intracellular